Pathway figure: Mitotic Gene Bookmarking: An Epigenetic Program to Maintain Normal and Cancer Cell Phenotypes
Paper: Mitotic Gene Bookmarking: An Epigenetic Program to Maintain Normal and Cancer Cell Phenotypes. Sayyed K. Zaidi, et al. Mol Cancer Res. 2018 Nov;16(11):1617-1624. PMC6214712, F1
Text mining of the figure suggests these Homo sapiens genes: SOX2, KLF4, UTF1, RUNX1, FOXA1, GATA1, GATA4, RUNX2, BRD2, BRD4, MECP2, CHD4, PSC, FOXL1, RBPJ, HSF2, CTCF, DNMT1

Caption: Studies over the past two decades have identified mitotic gene bookmarking as a broadly relevant epigenetic mechanism to coordinate cell proliferation, growth and identity in progeny cells. Several regulatory proteins and transcription factors involved in key cellular processes have been identified to bookmark target genes for post-mitotic reactivation/regulation. (A) A simplified representation of the differentiation potential of pluripotent stem cells. Only those lineages are shown for which a “master” phenotypic regulator has been identified to bookmark target genes in mitosis (labelled in red). In addition, recent findings demonstrate that key pluripotent transcription factors that include SOX2 and KLF4 mitotically bookmark genes in pluripotent stem cells. (B) Select signalling pathways, each involved in and essential for cell proliferation, growth and differentiation, are depicted. Dashed arrows represent multiple steps that are not shown for simplicity. For each pathway, downstream effectors that mitotically bookmark genes are shown in red (e.g., FOXL1, RBPJ, REX, and FISF2). (C) Accruing evidence has established key properties of chromatin of mitotically bookmark genes. Shown here are chromatin architectural proteins, cohesin (blue ring) and CTCF (red triangles), histone variants H3.3 and FI2A.Z, as well as chromatin regulators that mediate histone acetylation (e.g., p300), deposit methyl moieties on nucleosomal histones (e.g., MLL complex), methylate DNA (e.g., DNMT1), and facilitate nucleosome remodelling (e.g., lSWl).
